EC 4.2.1.107: 3alpha,7alpha,12alpha-trihydroxy-5beta-cholest-24-enoyl-CoA hydratase (BRENDA)
Reaction: (24R,25R)-3alpha,7alpha,12alpha,24-tetrahydroxy-5beta-cholestanoyl-CoA = (24E)-3alpha,7alpha,12alpha-trihydroxy-5beta-cholest-24-enoyl-CoA + H2O
Class: Lyases > Carbon-oxygen lyases > Hydro-lyases
Synonyms: 46 kDa hydratase, 46 kDa hydratase 2, perMFE-2
BRENDA pathways: bile acid biosynthesis, neutral pathway
KEGG pathways: Primary bile acid biosynthesis
MetaCyc pathways: bile acid biosynthesis, neutral pathway

Protein:
- Rattus norvegicus, Homo sapiens [Kurosawa 1998, Xu 1996, Novikov 2001, Kinoshita 1988, BRENDA reference 658438, Qin 1997]

Natural substrates and products:
- (24E)-3alpha,7alpha,12alpha-trihydroxy-5beta-cholest-24-en-26-oyl-CoA + H2O -> (24R,25R)-3alpha,7alpha,12alpha,24-tetrahydroxy-5beta-cholestan-26-oyl-CoA (reaction in cholic acid synthesis is catalyzed by peroxisomal multifunctional enzyme type 2. Human perMFE-2 is induced by transcription factors AP2alpha and AP2gamma and attenuated by Sp1 binding to recognition sequence located within and -151/-142 region); Homo sapiens [Novikov 2001]

Substrates and products:
- (24E)-3alpha,7alpha,12alpha-trihydroxy-5beta-cholest-24-en-26-oyl-CoA + H2O -> (24R,25R)-3alpha,7alpha,12alpha,24-tetrahydroxy-5beta-cholestan-26-oyl-CoA; Rattus norvegicus [Kurosawa 1998]
- (24E)-3alpha,7alpha,12alpha-trihydroxy-5beta-cholest-24-enoyl-CoA + H2O -> (24R,25R)-3alpha,7alpha,12alpha,24-tetrahydroxy-5beta-cholestanoyl-CoA; Rattus norvegicus [Xu 1996]
- (24E)-3alpha,7alpha,12alpha-trihydroxy-5beta-cholest-24-enoyl-CoA + H2O -> (24R,25R)-3alpha,7alpha,12alpha,24-tetrahydroxy-5beta-cholestanoyl-CoA (the equilibrium lies in the direction of the dehydration; product: only the (24R,25R) diastomer as product, analyzed using reverse-phase HPLC); Rattus norvegicus [Qin 1997]
- 3alpha,7alpha,12alpha-trihydroxy-5beta-cholest-24-enoyl-CoA + H2O -> 3alpha,7alpha,12alpha,24-tetrahydroxy-5beta-cholestanoyl-CoA; Rattus norvegicus [Kinoshita 1988, BRENDA reference 658438]

Specific activity:
- 48 µmol/min/mg (recombinant enzyme, pH 7.0); Rattus norvegicus [Qin 1997]

Function:
- physiological function (product of the reaction (24R,25R)-3alpha,7alpha,12alpha,24-tetrahydroxy-5beta-cholestanoyl-CoA is characterized as a physiological intermediate in bile acid synthesis, in the beta-oxidative side-chain modifications); Rattus norvegicus [Qin 1997]

Localisation:
- mitochondrion; Rattus norvegicus [BRENDA reference 658438]
- peroxisome; Rattus norvegicus, Homo sapiens [Kurosawa 1998, Xu 1996, Novikov 2001, Qin 1997]

Source tissue:
- liver; Rattus norvegicus [Kurosawa 1998, Xu 1996, Kinoshita 1988, BRENDA reference 658438, Qin 1997]

Molecular weight:
- 46000 Da (SDS-PAGE); Rattus norvegicus [Qin 1997]
- 46580 Da (amino acid sequence analysis); Rattus norvegicus [Qin 1997]

pH optimum:
- 7 (assay at); Rattus norvegicus [Qin 1997]

Stability:
- still active after 3 h of incubation in the enzyme assay; Rattus norvegicus [Qin 1997]

Cloning:
- expressed in Escherichia coli BL21(DE3) plysS cells, for analysis the role of the hydratase in the beta-oxidation; Rattus norvegicus [Qin 1997]

Purification:
- to homogeneity, 13% yield, anion- and cation exchange chromatography, and gel filtration on Superdex 200 HR; Rattus norvegicus [Qin 1997]

Names used:
- 46 kDa hydratase; Rattus norvegicus [Kurosawa 1998]
- 46 kDa hydratase 2; Rattus norvegicus [Qin 1997]
- perMFE-2 (multifunctional enzyme, cf. EC 4.2.1.119, second multifunctional enzyme in rat liver peroxisome perMFE-1, cf. EC 1.1.1.35 and EC 5.3.3.8); Rattus norvegicus [Qin 1997]

References:
[Kurosawa 1998] Kurosawa, T.; Sato, M.; Inoue, K.; Yoshimura, T.; Tohma, M.; Jiang, L.L.; Hashimoto, T. Separation of stereoisomers of C27-bile acid CoA esters by liquid chromatography and its application to the study of the stereospecificities of D- and L-bifunctional protein in bile acid biosynthesis (1998), Anal. Chim. Acta, 365, 249-257.
[Xu 1996] Xu, R.; Cuebas, D.A. The reactions catalyzed by the inducible bifunctional enzyme of rat liver peroxisomes cannot lead to the formation of bile acids (1996), Biochem. Biophys. Res. Commun., 221, 271-278.
[Novikov 2001] Novikov, D.K.; Kamps, M.E. Characterization of the promoter region of the human peroxisomal multifunctional enzyme type 2 gene (2001), Biochem. Biophys. Res. Commun., 284, 226-231.
[Kinoshita 1988] Kinoshita, T.; Miyata, M.; Ismail, S.M.; Fujimoto, Y.; Kakinuma, K.; Ikekawa, N.; Morisaki, M. Synthesis and determination of stereochemistry of four diastereoisomers at the C-24 and C-25 position of 3alpha,7alpha,12alpha,24-tetrahydroxy-5beta-cholestan-26-oic acid (1988), Chem. Pharm. Bull., 36, 134-141.
[BRENDA reference 658438] BRENDA reference 658438 
[Qin 1997] Qin, Y.; Haapalainen, A.M.; Conry, D.; Cuebas, D.A.; Hiltunen, J.K.; Novikov, D.K. Recombinant 2-enoyl-CoA hydratase derived from rat peroxisomal multifunctional enzyme 2: role of the hydratase reaction in bile acid synthesis (1997), Biochem. J., 328, 377-382.